10,10-bis(4-pyridinylmethyl)-9(10H)-anthracenone
Homo sapiens, Comparative Toxicogenomics Database, MeSH C112297

10,10-bis(4-pyridinylmethyl)-9(10H)-anthracenone results in decreased activity of protein:
- KCNQ2 (PMID 35550413)
